Equation: L-seryl-[receptor-protein] + ATP = O-phospho-L-seryl-[receptor-protein] + ADP + H(+)
Left side:
- L-seryl-[receptor-protein]: GENERIC:11022; reactive part L-serine residue (CHEBI:29999)
- ATP [ATP(4−)]: CHEBI:30616; formula C10H12N5O13P3, charge -4; SMILES Nc1ncnc2c1ncn2[C@@H]1O[C@H](COP(=O)([O-])OP(=O)([O-])OP(=O)([O-])[O-])[C@@H](O)[C@H]1O
Right side:
- O-phospho-L-seryl-[receptor-protein]: GENERIC:11023; reactive part O-phospho-L-serine residue (CHEBI:83421)
- ADP [ADP(3−)]: CHEBI:456216; formula C10H12N5O10P2, charge -3; SMILES Nc1ncnc2c1ncn2[C@@H]1O[C@H](COP(=O)([O-])OP(=O)([O-])[O-])[C@@H](O)[C@H]1O
- H(+) [hydron]: CHEBI:15378; formula H, charge 1; SMILES [H+]
Reaction SMILES (left to right): *N[C@@H](CO)C(*)=O.NC1=NC=NC2=C1N=CN2[C@@H]1O[C@H](COP(=O)([O-])OP(=O)([O-])OP(=O)([O-])[O-])[C@@H](O)[C@H]1O>>*N[C@@H](COP(=O)([O-])[O-])C(*)=O.NC1=NC=NC2=C1N=CN2[C@@H]1O[C@H](COP(=O)([O-])OP(=O)([O-])[O-])[C@@H](O)[C@H]1O.[H+]
Status: approved, chemically balanced.

Enzymes curated in Swiss-Prot (56 proteins, 12 organisms):
- Drosophila melanogaster (Fruit fly): babo (A1Z7L8; physiological direction left-to-right; experimental; PMID:10320478); put (Q24468; curator inference)
- Homo sapiens (Human): BMPR1B (O00238; physiological direction left-to-right; by similarity); ACVR2A (P27037; physiological direction left-to-right; experimental; PMID:25368322); BMPR1A (P36894); ACVR1B (P36896); TGFBR1 (P36897); ACVRL1 (P37023); TGFBR2 (P37173); ACVR1 (Q04771; experimental; PMID:9748228); ACVR2B (Q13705); BMPR2 (Q13873); AMHR2 (Q16671); ACVR1C (Q8NER5)
- Mus musculus (Mouse): Bmpr2 (O35607); Acvr2a (P27038; physiological direction left-to-right; experimental; PMID:8395525); Acvr2b (P27040); Bmpr1a (P36895); Bmpr1b (P36898; physiological direction left-to-right; curator inference; PMID:14523231); Acvr1 (P37172; by similarity); Acvr1b (Q61271); Acvrl1 (Q61288); Tgfbr2 (Q62312); Tgfbr1 (Q64729); Acvr1c (Q8K348); Amhr2 (Q8K592)
- Bos taurus (Bovine): TGFBR1 (O46680); ACVR1 (Q28041; by similarity); ACVR2A (Q28043; physiological direction left-to-right; by similarity); ACVR2B (Q95126)
- Caenorhabditis elegans: daf-1 (P20792); daf-4 (P50488); sma-6 (Q09488)
- Gallus gallus (Chicken): BMPR1B (Q05438; physiological direction left-to-right; by similarity); ACVR2A (Q90669; physiological direction left-to-right; by similarity); ACVR2B (Q90670); TGFBR2 (Q90999); ACVR1 (Q90ZK6)
- Oryctolagus cuniculus (Rabbit): AMHR2 (Q28616)
- Ovis aries (Sheep): ACVR2A (Q28560; physiological direction left-to-right; by similarity)
- Pongo abelii (Sumatran orangutan) (Pongo pygmaeus abelii): ACVRL1 (Q5RAN0)
- Rattus norvegicus (Rat): Tgfbr2 (P38438); Acvr2a (P38444; physiological direction left-to-right; by similarity); Acvr2b (P38445); Acvr1c (P70539); Acvr1 (P80201); Acvr1b (P80202); Acvrl1 (P80203); Tgfbr1 (P80204); Amhr2 (Q62893); Bmpr1a (Q78EA7)
- Sus scrofa (Pig): TGFBR2 (P38551); TGFBR1 (Q5CD18); ACVR2B (Q66T47)
- Xenopus laevis (African clawed frog): acvr2a (P27039; physiological direction left-to-right; by similarity); acvr2b (P27041)

Literature: PMID:9153220, PMID:10733523, PMID:8047140

Enzyme classification: EC 2.7.11.30, receptor protein serine/threonine kinase
Gene Ontology function: GO:0004675 transmembrane receptor protein serine/threonine kinase activity
Cross-references: MetaCyc 2.7.11.30-RXN
Rhea entry RHEA:18673.
